Organism: Polynucleobacter asymbioticus (strain DSM 18221 / CIP 109841 / QLW-P1DMWA-1) (Polynucleobacter necessarius subsp. asymbioticus)

Sub-pathway: L-seryl-tRNA(Sec) from L-serine and tRNA(Sec)
Step 1 of 1: Serine--tRNA ligase, gene serS (Pnuc_0692), UniProt A4SWP6, EC 6.1.1.11
  tRNA(Ser) + L-serine + ATP = L-seryl-tRNA(Ser) + AMP + diphosphate + H(+) [RHEA:12292]
  tRNA(Sec) + L-serine + ATP = L-seryl-tRNA(Sec) + AMP + diphosphate + H(+) [RHEA:42580]
  Location: Cytoplasm
  Evidence for the pathway: by sequence model

Pathway: selenocysteinyl-tRNA(Sec) biosynthesis (aminoacyl-trna biosynthesis) in Polynucleobacter asymbioticus (strain DSM 18221 / CIP 109841 / QLW-P1DMWA-1) (Polynucleobacter necessarius subsp. asymbioticus).
